Curated chemical-gene interactions, Comparative Toxicogenomics Database
Organism: organism not stated

The compound results in decreased activity of protein:
- PTPN1 (PMID 20724155)

Compound: glisoflavone (MeSH C063349)
